Organism: Homo sapiens

Regulation collected from pathway and interaction resources:
- KIT (Mast/stem cell growth factor receptor Kit) acts on [this gene product] [Cui2007, HPRD, NetPath, PhosphoPoint, Wang; PMID 14707129]
- Signalling regulators without a cited paper, each activates [this gene product]: IL19, STAT1, STAT2, STAT3, STAT4, STAT5A, STAT5B, STAT6 [Wang]
- AR (Androgen receptor) regulates transcription of [this gene product] [HTRIdb; PMID 20610535]
- Transcription factors without a cited paper, each regulates transcription of [this gene product]: STAT1 [KEGG, PAZAR, DoRothEA confidence A]
- hsa-miR-9 targets the mRNA of [this gene product] [miRTarBase; PMID 22773185, 27447934]
- hsa-miR-21 targets the mRNA of [this gene product] [miRecords; PMID 17991735]
- hsa-miR-221 targets the mRNA of [this gene product] [miRTarBase; PMID 32373087]
- hsa-miR-92a-3p targets the mRNA of [this gene product] [miRTarBase; PMID 24255059]
- Binding partners, no direction known: APP [HINT, InnateDB; PMID 21244100, 21832049]; ELOC [InnateDB, SPIKE; PMID 15590694, 16643902]

Intercellular roles and location: intracellular, transmembrane
NetPath pathways: Interleukin-4 (IL-4); Kit Receptor

Target: SOCS5
Identifier: O75159
Protein name: Suppressor of cytokine signaling 5